Eng (MGI:MGI:95392)
Organism: Mus musculus
Type: Gene Ontology causal activity model

Annotated activities:
- Eng acts causally upstream of or within cell migration involved in endocardial cushion formation (occurs in endocardial cushion) [mutant phenotype: PMID 19703439]
- Eng acts causally upstream of or within heart development [mutant phenotype: PMID 10625534]
- Eng acts causally upstream of or within angiogenesis [mutant phenotype: PMID 10625534]
- Eng acts causally upstream of or within regulation of transforming growth factor beta receptor signaling pathway [author statement supported by traceable reference: PMID 10625534]
- Eng acts causally upstream of or within vasculogenesis [mutant phenotype: PMID 10562296]
- Eng acts causally upstream of or within positive regulation of angiogenesis [genetic interaction: PMID 23868260]
- Eng has protein binding; input Lrg1 [physical interaction: PMID 23868260]